MNXR120441: reaction in the MetaNetX namespace

Reaction: acetyl-CoA (MNXM1104266) + 6 malonyl-CoA (MNXM1106093) + 6 H(+) (MNXM1) + a soluble [acyl-carrier protein] (MNXM740695) = 6 CO2 (MNXM13) + O-[S-(3,5,7,9,11,13-hexaoxotetradecanoyl)pantetheine-4'-phosphoryl]serine residue (MNXM163665) + 7 CoA (MNXM727276)
Mass and charge balanced.
Compounds:
- acetyl-CoA (MNXM1104266; chebi:57288), C23H34N7O17P3S, charge -4, SMILES CC(=O)SCCNC(=O)CCNC(=O)[C@H](O)C(C)(C)COP(=O)([O-])OP(=O)([O-])OC[C@H]1O[C@@H](N2C=NC3=C2N=CN=C3N)[C@H](O)[C@@H]1OP(=O)([O-])[O-]
- malonyl-CoA (MNXM1106093; chebi:57384), C24H33N7O19P3S, charge -5, SMILES CC(C)(COP(=O)([O-])OP(=O)([O-])OC[C@H]1O[C@@H](N2C=NC3=C2N=CN=C3N)[C@H](O)[C@@H]1OP(=O)([O-])[O-])[C@@H](O)C(=O)NCCC(=O)NCCSC(=O)CC(=O)[O-]
- H(+) (MNXM1; mnx:PROTON), H, charge 1, SMILES [H+]
- a soluble [acyl-carrier protein] (MNXM740695; metacycM:ACP), C14H25N3O8PS*2, charge -1, SMILES [*]N[C@@H](COP(=O)([O-])OCC(C)(C)[C@@H](O)C(=O)NCCC(=O)NCCS)C([*])=O
- CO2 (MNXM13; chebi:16526), CO2, charge 0, SMILES O=C=O
- O-[S-(3,5,7,9,11,13-hexaoxotetradecanoyl)pantetheine-4'-phosphoryl]serine residue (MNXM163665; chebi:142800), C28H39N3O15PS*2, charge -1, SMILES [*]N[C@@H](COP(=O)([O-])OCC(C)(C)[C@@H](O)C(=O)NCCC(=O)NCCSC(=O)CC(=O)CC(=O)CC(=O)CC(=O)CC(=O)CC(C)=O)C([*])=O
- CoA (MNXM727276; chebi:57287), C21H32N7O16P3S, charge -4, SMILES CC(C)(COP(=O)([O-])OP(=O)([O-])OC[C@H]1O[C@@H](N2C=NC3=C2N=CN=C3N)[C@H](O)[C@@H]1OP(=O)([O-])[O-])[C@@H](O)C(=O)NCCC(=O)NCCS
EC numbers: 2.3.1

The same reaction in each source database:
- MetaCyc RXN-16855: acetyl-CoA + 6 malonyl-CoA + a soluble [acyl-carrier protein] + 6 H+ => a pentadecane-2,4,6,8,10,12,14-heptonyl-[acp] + 7 coenzyme A + 6 CO2
- MetaCyc RXN-16920: acetyl-CoA + 6 malonyl-CoA + a soluble [acyl-carrier protein] + 6 H+ => a 3,5,7,9,11,13-hexaoxotetradecanoyl-[acp] + 7 coenzyme A + 6 CO2
